glucosylglycerate biosynthesis I

Source: MetaCyc pathway diagram

Identifier: PWY-5662

Processes:
1. 3-phospho-D-glycerate + GDP-α-D-glucose => 2-O-(α-D-glucopyranosyl)-3-phospho-D-glycerate + H+ + GDP
2. H2O + 2-O-(α-D-glucopyranosyl)-3-phospho-D-glycerate => 2-O-(α-D-glucopyranosyl)-D-glycerate + phosphate
   catalysed by: GpgP
